MIBiG BGC0001108: pederin, pseudopederin, pederone

Organism: Uncultured bacterium (NCBI taxon 77133)
Biosynthetic class: NRPS, Type I; PKS, Trans-AT type I
Locus: AY328023.1. Evidence linking the locus to the compound: Enzymatic assays
Annotation: completeness complete, quality questionable.

Compounds
- pederin: C25H45NO9, 503.3094 Da; SMILES C[C@H]1[C@H](O[C@](CC1=C)([C@@H](C(=O)N[C@H]([C@@H]2C[C@H](C([C@H](O2)C[C@@H](COC)OC)(C)C)O)OC)O)OC)C; bioactivity: cytotoxic, dermatotoxic, inhibitor; structure evidence: NMR; Mass spectrometry; Chemical derivatisation; database ids pubchem:5381287
- pseudopederin: C24H43NO9, 489.2938 Da; SMILES CC1C(OC(CC1=C)(C(C(=O)NC(C2CC(C(C(O2)CC(COC)OC)(C)C)O)OC)O)O)C; bioactivity: cytotoxic, inhibitor; structure evidence: NMR; Mass spectrometry; database ids pubchem:12314693
- pederone: C25H43NO9, 501.2938 Da; SMILES CC1C(OC(CC1=C)(C(C(=O)NC(C2CC(=O)C(C(O2)CC(COC)OC)(C)C)OC)O)OC)C; bioactivity: cytotoxic, inhibitor; structure evidence: NMR; Mass spectrometry; database ids pubchem:177799

Pederin is most likely not released by the TE domain but by PedG.

Genes, in cluster order
- AAS47548.1 (173 aa, - strand): putative isocitrate dehydrogenase kinase/phosphatase. AY328023 and AY850690\n together build up the pederin gene cluster (BGC0001108\n and BGC0000255\n) BGC0001109\n is not complete.
- AAS47549.1 (247 aa, + strand): putative dioxygenase. role: tailoring
- pedA (AAS47557.1; 312 aa, - strand): putative methyltransferase. role: tailoring; domain order oMT
- pedB (AAS47558.1; 464 aa, - strand): putative FMN-dependent oxidoreductase. role: tailoring
- pedC (AAS47559.1; 334 aa, - strand): putative acyltransferase. role: scaffold biosynthesis; domain order PKS_AT
- pedD (AAS47563.1; 349 aa, + strand): putative acyltransferase. role: scaffold biosynthesis; domain order PKS_AT
- pedE (AAS47560.1; 273 aa, + strand): putative methyltransferase. role: tailoring; domain order oMT
- pedF (AAS47564.1; 8601 aa, + strand): mixed type I polyketide synthase/nonribosomal peptide synthetase. role: scaffold biosynthesis; domain order PKS_KS(Trans-AT-KS) - Trans-AT_docking - PP-binding - Condensation_LCL - AMP-binding - PCP - PKS_KS(Trans-AT-KS) - Trans-AT_docking - PKS_KR - PKS_PP - PKS_KS(Trans-AT-KS) - Trans-AT_docking - PKS_KR - cMT - PKS_PP - PKS_KS(Trans-AT-KS) - Trans-AT_docking - PKS_DH2 - PS - PKS_KR - PKS_PP - PKS_KS(Trans-AT-KS) - Trans-AT_docking - PKS_KR - PP-binding - PKS_KS(Trans-AT-KS) - Trans-AT_docking
- pedG (AAS47561.1; 433 aa, + strand): putative FAD-dependent monooxygenase. role: tailoring; domains FMO-like, Pyr_redox_2
- pedH (AAS47562.1; 6266 aa, + strand): mixed type I polyketide synthase - peptide synthetase. role: scaffold biosynthesis; domain order PP-binding - PKS_KS(Trans-AT-KS) - Trans-AT_docking - PKS_DH2 - PKS_KR - PKS_PP - PKS_KS(Trans-AT-KS) - PP-binding - Trans-AT_docking - PKS_DH2 - PP-binding - PKS_KS(Trans-AT-KS) - Trans-AT_docking - PKS_KR - PP-binding - PKS_KS(Trans-AT-KS) - Trans-AT_docking - PKS_PP - Condensation_LCL - AMP-binding - PCP - Thioesterase
- AAS47550.1 (102 aa, - strand): putative acyl carrier protein. role: scaffold biosynthesis; domain order ACP
- AAS47551.1 (648 aa, - strand): putative DNA helicase
- AAS47552.1 (149 aa, - strand): hypothetical protein
- AAS47553.1 (158 aa, + strand): putative RNA methylase
- AAS47554.1 (120 aa, - strand): hypothetical protein
- AAS47555.1 (497 aa, + strand): putative aldehyde dehydrogenase. predicted role: biosynthetic, additional; domains Aldedh

Assembly line
Modules named Unk have no recorded position, so they may be out of order or listed twice.
Module Unk01 on pedH (NRPS type1): adenylation selecting arginine
Module Unk02 on pedF (NRPS type1): adenylation selecting glycine

References: PMID 12381784, PMID 24307486, PMID 19206228, PMID 15958059, PMID 15598566, PMID 20464003, doi:10.1016/S0040-4039(01)96058-7, doi:10.1016/S0040-4039(00)75458-X, doi:10.1016/S0040-4039(01)89729-X, doi:10.1016/0005-2787(71)90665-4